Organism: Homo sapiens

Regulation collected from pathway and interaction resources:
Signalling regulators without a cited paper, each acts on [this gene product]: CDK1 [HPRD, PhosphoSite, iPTMnet, phosphoELM]
AR (Androgen receptor) regulates transcription of [this gene product] [HTRIdb; PMID 20610535]
FOXP3 (Forkhead box protein P3) regulates transcription of [this gene product] [HTRIdb; PMID 20554955]
hsa-miR-16 targets the mRNA of [this gene product] [miRTarBase; PMID 23941513]
Phosphorylation at Ser209 by CDK1 [PhosphoSite]
Phosphorylation at Ser231 by CDK1 [HPRD, PhosphoSite, phosphoELM]

Intercellular roles and location: intracellular, plasma membrane

Target: MAP7
Identifier: Q14244
Protein name: Ensconsin